Organism: Nitratidesulfovibrio vulgaris (strain DP4) (Desulfovibrio vulgaris)

Sub-pathway: 3-deoxy-D-manno-octulosonate from D-ribulose 5-phosphate
Step 2 of 3: 2-dehydro-3-deoxyphosphooctonate aldolase, gene kdsA (Dvul_1510), UniProt A1VDL1, EC 2.5.1.55
  D-arabinose 5-phosphate + phosphoenolpyruvate + H2O = 3-deoxy-alpha-D-manno-2-octulosonate-8-phosphate + phosphate [RHEA:14053]
  Location: Cytoplasm
  Evidence for the pathway: by sequence model

Pathway: 3-deoxy-D-manno-octulosonate biosynthesis (carbohydrate biosynthesis) in Nitratidesulfovibrio vulgaris (strain DP4) (Desulfovibrio vulgaris).
